Organism: Paramagnetospirillum magneticum (strain ATCC 700264 / AMB-1) (Magnetospirillum magneticum)

Sub-pathway: L-isoleucine from 2-oxobutanoate
Step 2 of 4: Ketol-acid reductoisomerase (NADP(+)), gene ilvC (amb3509), UniProt Q2W1G2, EC 1.1.1.86
  (2R)-2,3-dihydroxy-3-methylbutanoate + NADP(+) = (2S)-2-acetolactate + NADPH + H(+) [RHEA:22068]
  (2R,3R)-2,3-dihydroxy-3-methylpentanoate + NADP(+) = (S)-2-ethyl-2-hydroxy-3-oxobutanoate + NADPH + H(+) [RHEA:13493]
  Cofactors: Mg(2+)
  Function: Involved in the biosynthesis of branched-chain amino acids (BCAA). Catalyzes an alkyl-migration followed by a ketol-acid reduction of (S)-2-acetolactate (S2AL) to yield (R)-2,3-dihydroxy-isovalerate. In the isomerase reaction, S2AL is rearranged via a Mg-dependent methyl migration to produce 3-hydroxy-3-methyl-2-ketobutyrate (HMKB). In the reductase reaction, this 2-ketoacid undergoes a metal-dependent reduction by NADPH to yield (R)-2,3-dihydroxy-isovalerate.
  Evidence for the pathway: by sequence model
Step 3 of 4: Dihydroxy-acid dehydratase, gene ilvD (amb2536), UniProt Q2W485, EC 4.2.1.9
  (2R)-2,3-dihydroxy-3-methylbutanoate => 3-methyl-2-oxobutanoate + H2O [RHEA:24809]
  (2R,3R)-2,3-dihydroxy-3-methylpentanoate => (S)-3-methyl-2-oxopentanoate + H2O [RHEA:27694]
  Cofactors: [2Fe-2S] cluster, Mg(2+)
  Function: Functions in the biosynthesis of branched-chain amino acids. Catalyzes the dehydration of (2R,3R)-2,3-dihydroxy-3-methylpentanoate (2,3-dihydroxy-3-methylvalerate) into 2-oxo-3-methylpentanoate (2-oxo-3-methylvalerate) and of (2R)-2,3-dihydroxy-3-methylbutanoate (2,3-dihydroxyisovalerate) into 2-oxo-3-methylbutanoate (2-oxoisovalerate), the penultimate precursor to L-isoleucine and L-valine, respectively.
  Evidence for the pathway: by sequence model

Pathway: L-isoleucine biosynthesis (amino-acid biosynthesis) in Paramagnetospirillum magneticum (strain ATCC 700264 / AMB-1) (Magnetospirillum magneticum).
